Organism: Homo sapiens

Regulation collected from pathway and interaction resources:
- FOXP3 (Forkhead box protein P3) regulates transcription of [this gene product] [HTRIdb; PMID 20554955]
- Binding partners, no direction known: GPN1 [HINT, HuRI, IntAct; PMID 33961781, 35271311, 32296183]; PIH1D1 [HINT, HuRI, IntAct; PMID 24656813, 33961781, 35271311, 32296183]; RPRD1B [DIP, HINT, IntAct; PMID 24997600, 33961781]

Intercellular roles and location: intracellular, transmembrane, transmembrane predicted

Target: RPAP2
Identifier: Q8IXW5
Protein name: Putative RNA polymerase II subunit B1 CTD phosphatase RPAP2